Glycerophospholipid Metabolism in Xanthomonas oryzae
Subsystem of Konduru2020 - Genome-scale metabolic reconstruction and in silico analysis of rice leaf blight pathogen, Xanthomonas oryzae (BioModels MODEL1912100001), a genome-scale metabolic model of Xanthomonas oryzae. It holds 4 reactions and 6 genes.

1. PTDSS161, EC 2.7.8.8
   cdp diacylglycerol + L-Serine => CMP + H+ + 0.004 phosphatidylserine (Ecoli)  (cytosol or cell or cytosol)
   Genes: XOO0811 or XOO2219

2. PTGSY120, EC 2.7.8.5
   cdp diacylglycerol + Glycerol 3-phosphate => CMP + 0.004 Phosphatidylglycerophosphate (Ecoli)  (cytosol or cell or cytosol)
   Genes: XOO2291
   Note: from E.coli model

3. Cyclopropane fatty acid synthase (Phosphatidylethanolamine, n-C16:0), EC 2.1.1.79
   S-Adenosyl-L-methionine + Phosphatidylethanolamine (ecoli) => S-Adenosyl-L-homocysteine + cyclopropane phosphatidylethanolamine + H+  (cytosol or cell or cytosol)
   Genes: XOO1911 or XOO1914

4. AGPETAAT, EC 2.3.1.40
   0.02 acyl-glycerophosphocholine + sn-Glycero-3-phosphoethanolamine => 0.02 acyl-glycerophosphoethanolamine (E.coli) + sn-Glycero-3-phosphocholine  (cytosol or cell or cytosol)
   Genes: XOO0530